Organism: Homo sapiens
EC: 3.5.1.-, 2.8.2.8
Specific function: Essential bifunctional enzyme that catalyzes both the N-deacetylation and the N-sulfation of glucosamine (GlcNAc) of the glycosaminoglycan in heparan sulfate. Modifies the GlcNAc-GlcA disaccharide repeating sugar backbone to make N-sulfated heparosan, a prerequisite substrate for later modifications in heparin biosynthesis. Plays a role in determining the extent and pattern of sulfation of heparan sulfate. Compared to other NDST enzymes, its presence is absolutely required. Participates in biosynthesis of heparan sulfate that can ultimately serve as L-selectin ligands, thereby playing a role in inflammatory response.

Reactions
Phosphoadenosine phosphosulfate + [heparan sulfate]-glucosamine = Adenosine 3',5'-diphosphate + [heparan sulfate]-N-sulfoglucosamine (experimental data)

Associated metabolites
Phosphoadenosine phosphosulfate; Adenosine 3',5'-diphosphate

Pathways
Glycosaminoglycan biosynthesis - heparan sulfate / heparin (map00534); heparan sulfate biosynthesis; heparin biosynthesis

Gene Ontology
Biological process: MAPK cascade; midbrain development; embryonic neurocranium morphogenesis; polysaccharide biosynthetic process; smoothened signaling pathway; carbohydrate metabolic process; fibroblast growth factor receptor signaling pathway; inflammatory response; embryonic viscerocranium morphogenesis; heparan sulfate proteoglycan biosynthetic process; heparin biosynthetic process; respiratory gaseous exchange; glycosaminoglycan biosynthetic process; forebrain development
Cellular component: Golgi membrane; integral to membrane
Molecular function: [heparan sulfate]-glucosamine N-sulfotransferase activity; deacetylase activity

Protein: Bifunctional heparan sulfate N-deacetylase/N-sulfotransferase 1 (gene NDST1, UniProt P52848, HMDBP11853, locus 5q33.1); also called Glucosaminyl N-deacetylase/N-sulfotransferase 1, N-heparan sulfate sulfotransferase 1, [Heparan sulfate]-glucosamine N-sulfotransferase 1, NDST-1, N-HSST 1, HSNST 1